Curated lipid reactions of one Homo sapiens enzyme (SwissLipids):

- 2-(9Z)-octadecenoylglycerol + (9Z)-octadecenoyl-CoA => 1,2-di-(9Z-octadecenoyl)-sn-glycerol + CoA [RHEA:37912]
- (9Z)-octadecenoyl-CoA + 1,2-di-(9Z-octadecenoyl)-sn-glycerol => 1,2,3-tri-(9Z-octadecenoyl)-sn-glycerol + CoA [RHEA:38220]
- 1 1-O-(9Z-octadecenyl)-glycerol + 1 (9Z)-octadecenoyl-CoA => 1 1-O-(9Z-octadecenyl)-mono-(9Z-octadecenoyl)-glycerol + 1 CoA [RHEA:55341]
- 1 1-O-(9Z-octadecenyl)-mono-(9Z-octadecenoyl)-glycerol + 1 (9Z)-octadecenoyl-CoA => 1 CoA + 1 1-O-(9Z-octadecenyl)-2,3-di-(9Z-octadecenoyl)glycerol [RHEA:55345]
- (9Z)-octadecenoyl-CoA + 1-(9Z)-octadecenoylglycerol => CoA + 1,2-dioleoylglycerol [RHEA:37916]
- 1 H+ + 1 (9Z)-octadecenoate + 1 1,2-dioleoylglycerol => 1 1,2,3-tri-(9Z-octadecenoyl)-sn-glycerol + 1 H2O [RHEA:38380]
- all-trans-retinol + hexadecanoyl-CoA => all-trans-retinyl palmitate + CoA [RHEA:38176]

Together, these records describe DGAT1 (Diacylglycerol O-acyltransferase 1, O75907), Homo sapiens.